# indigoidine synthase
EC 4.3.3.9
Also called: bspA (gene name)

[Reactions in KEGG]
2 ATP + 2 L-Glutamine + Oxygen + 2 FMN <=> 2 AMP + 2 Diphosphate + Indigoidine + 2 H2O + 2 Reduced FMN (R13355)
2 ATP + 2 L-Glutamine + 2 FMN <=> 2 AMP + 2 Diphosphate + 2 3-Amino-1,5-dihydropyridine-2,6-dione + 2 Reduced FMN (R13353)
2 3-Amino-1,5-dihydropyridine-2,6-dione + Oxygen <=> Indigoidine + 2 H2O (R13354)

[Orthologs]
indigoidine synthase (bpsA, indC, K27871)
